Transcription factor: HOXD10 (homeobox D10)
Species: Homo sapiens
Database: CollecTRI
Content: signed transcription factor to target gene interactions collected from curated and text-mined resources

Activated targets (1):
- REN (renin): ExTRI, NTNU curated; PMID 15792957

Targets with no sign in the literature, counted as activated by default (4):
- HOXC5 (homeobox C5): ExTRI; PMID 1346761
- IGFBP3 (insulin like growth factor binding protein 3): ExTRI; PMID 24386080
- LILRB1 (leukocyte immunoglobulin like receptor B1): ExTRI; PMID 18922890
- ROCK2 (Rho associated coiled-coil containing protein kinase 2): ExTRI; PMID 20843787
